IL1B (interleukin 1, beta)
Signalling relations curated in SPIKE. Organism: Homo sapiens.

Member of: IL1 (family); IL1 (complex)
Upstream: CASP1 activates (+) IL1B [Hotchkiss 2006, PMID 17039247]
Upstream: CASP5 activates (+) IL1B [Hotchkiss 2006, PMID 17039247]
Upstream: GZMA activates (+) IL1B by proteolytic processing [Ch?vez-Gal?n 2009, PMID 19254476]
Upstream: FOXO1 regulates (effect not stated) IL1B by transcription regulation [Su 2009, PMID 19651810]
Upstream: NFkB activates (+) IL1B by transcription regulation [Cogswell 1994, PMID 8021507] [Hiscott 1993, PMID 8413223]
Upstream: AP-1_I activates (+) IL1B by transcription regulation. THP-1 cells [Serkkola 1993, PMID 8386622]
Interacts with: IL1R2 [PMID 7878046]; IL1R1 (Y2H) [PMID 9062193, 17145710]